# ICHAD syndrome
KEGG disease H02957
Category: Immune system disease

ICHAD syndrome is a novel disorder characterized by immunodysregulation, craniofacial anomalies, hearing impairment, athelia, and developmental delay. It has been reported that dominant negative variants in IKZF2 cause this syndrome. IKZF2 encodes Helios, a member of the Ikaros family of transcription factors. Helios is a zinc finger protein involved in embryogenesis and immune function.

Genes
- IKZF2 (IKAROS family zinc finger 2)

Classification
- Human diseases in ICD-11 classification > 04 Diseases of the immune system > Primary immunodeficiencies > 4A01  Primary immunodeficiencies due to disorders of adaptive immunity

Cross-references
- ICD-11: 4A01.21
- OMIM: 621234

References
- Lu HY et al. A Germline Heterozygous Dominant Negative IKZF2 Variant Causing Syndromic Primary Immune Regulatory Disorder and ICHAD. J Clin Immunol 45:89 (2025) doi:10.1007/s10875-025-01882-2
- Mohajeri A et al. Dominant negative variants in IKZF2 cause ICHAD syndrome, a new disorder characterised by immunodysregulation, craniofacial anomalies, hearing impairment,  athelia and developmental delay. J Med Genet 60:1092-1104 (2023) doi:10.1136/jmg-2022-109127
